Acceptor beta-D-glucuronoside (cpd20895) in ModelSEED biochemistry

formula C6H8O6R, charge -1; SMILES *[C@@H]1O[C@H](C(=O)[O-])[C@@H](O)[C@H](O)[C@H]1O

KEGG C19646; ChEBI 132367

Formed in:
- UDPglucuronate + Aglycon <=> UDP + Acceptor beta-D-glucuronoside (rxn16265, EC 2.4.1.17)
- UDPglucuronate + RH <=> UDP + Acceptor beta-D-glucuronoside (rxn49384)